GLUD2 (Homo sapiens): relations recorded in Comparative Toxicogenomics Database
Gene-to-gene relations here were derived automatically, often by joining two papers through a shared chemical. They need not mean that one gene acts on the other.

GLUD2 has its expression controlled by NOG [PMID 27188386]; TNF [PMID 30547786].
GLUD2 is affected by 17beta-hydroxy-5alpha-androstan-3-one [PMID 29581250]; 2,3,7,8-tetrachlorodibenzodioxine [PMID 21296121]; CGP 52608 [PMID 28238834]; Lactic Acid [PMID 30851411]; N(alpha)-methyl-L-tryptophan [PMID 31054353]; all-trans-retinoic acid [PMID 15498508]; aristolochic acid A [PMID 33212167]; benzo[a]pyrene [PMID 22316170, 26238291, 27901495]; bisphenol A [PMID 27156127, 30903817]; calcitriol [PMID 21592394]; carbamazepine [PMID 25979313]; copper(II) sulfate [PMID 19549813]; cyclosporin A [PMID 20106945, 25562108]; dorsomorphin [PMID 27188386]; entinostat [PMID 26272509, 27188386]; fonofos [PMID 22847954]; hexadecanoic acid [PMID 30547786]; methylmercury chloride [PMID 28001369]; oleic acid [PMID 30547786]; p-chloromercuribenzoic acid [PMID 26272509, 27188386]; paracetamol [PMID 25704631, 29067470]; parathion [PMID 22847954]; phenylmercury acetate [PMID 26272509, 27188386]; quercetin [PMID 15221776]; sunitinib [PMID 31533062].
GLUD2 is affected by tamibarotene [PMID 15498508]; tamoxifen [PMID 14699072]; terbufos [PMID 22847954]; testosterone [PMID 21592394]; trichostatin A [PMID 24935251, 26272509, 27188386]; valproic acid [PMID 23179753, 24383497, 26272509, 27188386]; vorinostat [PMID 27188386].
GLUD2 is in a complex with ESR1; RORA.